Agtr1a-Jak2 complex
Mus musculus, CORUM

Mechanical stretch induces association of the AT1 receptor with Janus kinase 2, and translocation of G proteins into the cytosol.

Functions: enzyme regulator activity; regulation of catalytic activity
Purification: coimmunoprecipitation
Reference: PMID 15146194

Subunits (2):
- Agtr1a (angiotensin II receptor, type 1a): Type-1A angiotensin II receptor 
- Jak2 (Janus kinase 2): Tyrosine-protein kinase JAK2
